Curated chemical-gene interactions, Comparative Toxicogenomics Database
Organism: Homo sapiens

The compound results in decreased expression of protein:
- CRP (PMID 16616026)

Compound: Colesevelam Hydrochloride (MeSH D000069472)
